# Cylindrin
KEGG compound C17534

Properties
  Formula: C31H52O
  Exact mass: 440.4018
  Mol weight: 440.74

Cross-references
  PubChem: 96023879
  ChEBI: 81166
  J-GLOBAL: J16.162D
